Organism: Homo sapiens

Steps:

Reaction 1: a long-chain acyl-CoA + L-carnitine → an O-acyl-L-carnitine + coenzyme A
Reaction: L-carnitine + a long-chain acyl-CoA => coenzyme A + an O-acyl-L-carnitine
Takes place in: cytosol
Enzyme or catalyst: CPT I (CPT1A) [mitochondrion] | CPT II (CPT2) [mitochondrion] | CPT IC (CPT1C) (EC 2.3.1.21)
Where:
  L-carnitine = (R)-carnitine
  a long-chain acyl-CoA = long-chain fatty acyl-CoA
  an O-acyl-L-carnitine = O-acyl-L-carnitine

Participating genes (3): CPT1A, CPT1C, CPT2

Name of the pathway: mitochondrial L-carnitine shuttle pathway
HumanCyc (Pathway Commons 12) PWY-6111

General Background The mitochondrial carnitine shuttle pathway is part of the cellular carnitine system that regulates pools of coenzyme A derivatives. This system is comprised of membrane proteins that transport carnitine, and carnitine acyltransferase enzymes (found in mitochondria, peroxisomes and the endoplasmic reticulum) that catalyze a freely reversible equilibrium between acyl-coa and o-acyl-l-carnitines. Acyl-L-carnitine esters provide transport of acyl groups between cellular compartments, provide a source of activated acyl groups, and provide a vehicle for excreting excess acyl groups. Reviewed in (PMID 11257506). See pathway L-carnitine biosynthesis. In mammalian mitochondria, carnitine provides transport of fatty acids into the lumen for energy production via β-oxidation. Trans-esterification of fatty acid CoA esters (fatty-acyl-coa) to carnitine is essential because fatty acid CoA esters cannot cross the mitochondrial membranes. Reviewed in (PMID 11257506). About This Pathway In this pathway, referred to as the carnitine shuttle, long-chain fatty acyl-CoAs (such as palmitoyl-CoA, produced by monomer-14442, EC 6.2.1.3) are trans-esterified to carnitine by monomer-14439 (one of three possible tissue isoforms) at the mitochondrial outer membrane. Genes encoding mammalian liver, muscle and brain isoforms of this enzyme have been identified as g-11015, Cpt1b and Cpt1c, respectively (PMID 18248603). This rate-limiting enzyme is a key regulatory step for fatty acid β-oxidation due to its sensitivity to inhibition by malonyl-coa produced during fatty acid biosynthesis (see pathway pwy-4381). It is also of interest as a target for anti-obesity and anti-diabetes drugs (PMID 17458181, 16615913). A specific carrier, the monomer-14443, then transports the long-chain O-acyl-L-carnitine esters through the inner mitochondrial membrane. Reviewed in (PMID 11257506, 11802770). On the mitochondrial lumen side, the O-acyl-L-carnitine esters are trans-esterified back to their coenzyme A esters by monomer-14441 (Cpt2), using intramitochondrial coenzyme A. Released carnitine can leave the mitochondrion via the monomer-14443 and be available to shuttle more fatty acids into the mitochondrion. Reviewed in (PMID 11257506, 11802770). Intramitochondrial carnitine can also be transesterified to O-acetylcarnitine by monomer-14440 (EC 2.3.1.7) using acetyl-CoA, the product of fatty acid β-oxidation (see pathway fatty acid beta-oxidation I). O-acetylcarnitine can then leave the mitochondrion via the monomer-14443. Similarly, coenzyme A derivatives of short-chain fatty acids can also be trans-esterifed by this enzyme and leave the mitochondrion. All of these reversible acylations provide a mechanism for modulation of intracellular coenzyme A and acyl-CoA concentrations. Reviewed in (PMID 11257506, 11802770).
Evidence (PubMed): 11257506, 11802770